F2RL1-TMED10 complex
Homo sapiens, CORUM

p24A and p23 are specific cargo receptors of GPCRs and differentially control GPCR trafficking in the biosynthetic pathway, and thereby, p24A and p23 regulate GPCR signaling in astrocytes (PMID: 21219331).

Synonyms: PAR2-p23 complex
Functions: intracellular protein transport; G protein-coupled receptor signaling pathway
Cell line: HEK293 cells
Purification: coimmunoprecipitation
Reference: PMID 21219331

Subunits (2):
- TMED10 (transmembrane p24 trafficking protein 10): Transmembrane emp24 domain-containing protein 10
- F2RL1 (F2R like trypsin receptor 1): Proteinase-activated receptor 2
